Organism: Bacillus subtilis 168
Source: DBTBS 4.1

Genes
Genes Synonyms Direction Genome position Function COG ID
sigM yhdM - 1029577..1030068 COG1595K
yhdL
- 1028511..1029587

 
yhdK
- 1028233..1028523

 

Operon evidence: Northern blotting (1.9 kb transcript)
Reference: Horsburgh MJ & Moir A (1999), Horsburgh MJ, et al. (2001), Genbank Y14082

Promoters

Binding factor Regulation Location Absolute position Binding seq.(cis-element) Experimental evidence
SigA Promoter -43:+4 1030159..1030205 CTCCGCACTATCTTTTGCGGCCATTTTTGGGTACTATATAGTAATGG Horsburgh MJ & Moir A (1999): PE NB RG
SigM Promoter -40:+4 1030083..1030126 GTAATGTGCAACTTTAAACCTTTCTTATGCGTGTATAACATAGA Horsburgh MJ & Moir A (1999): PE DB NB RG
Cao M, et al. (2002): AR

Terminator

Terminator sequence Absolute position Position from stop codon Free energy [kcal/mol] Downstream of
AAAAAGACGCCTTTTCAGGCGTCTTTTTTCGTTATACC
     >>>>>>>    <<<<<<<
1028211..1028228
5..22
-12.6
yhdK

Regulated operon: sigM-yhdLK
